L-leucine degradation V (oxidative Stickland reaction) (MetaCyc pathway; reactions matched in BKMS-react)

- aspartate transaminase (EC 2.6.1.1) [Homo sapiens GOT1L1, GOT1, GOT2; Mus musculus Got1l1, Got1, Got2; Saccharomyces cerevisiae S288C AAT2, AAT1; Escherichia coli K-12 aspC; Arabidopsis thaliana ASP1, ASP2, ASP3, ASP4, ASP5, PAT; Bacillus subtilis subsp. subtilis str. 168 aspB, yhdR]; alanine transaminase (EC 2.6.1.2) [Homo sapiens GPT, GPT2; Mus musculus Gpt, Gpt2; Saccharomyces cerevisiae S288C ALT1; Escherichia coli K-12 alaA, alaC; Arabidopsis thaliana ALAAT1, ALAAT2, GGAT1, GGAT2]; 2-aminoadipate transaminase (EC 2.6.1.39) [Homo sapiens AADAT; Mus musculus Aadat; Saccharomyces cerevisiae S288C ARO8]; branched-chain-amino-acid transaminase (EC 2.6.1.42) [Homo sapiens BCAT1, BCAT2; Mus musculus Bcat1, Bcat2; Saccharomyces cerevisiae S288C BAT1, BAT2; Escherichia coli K-12 ilvE; Arabidopsis thaliana BCAT1, BCAT2, BCAT3, BCAT5, BCAT6; Bacillus subtilis subsp. subtilis str. 168 ilvE, ilvK]; tyrosine transaminase (EC 2.6.1.5) [Homo sapiens TAT; Mus musculus Tat; Arabidopsis thaliana ISS1, TAT]; aromatic-amino-acid transaminase (EC 2.6.1.57) [Saccharomyces cerevisiae S288C ARO8, ARO9; Escherichia coli K-12 tyrB]; leucine transaminase (EC 2.6.1.6); 2-aminohexanoate transaminase (EC 2.6.1.67); methionine transaminase (EC 2.6.1.88) [Escherichia coli K-12 ybdL; Arabidopsis thaliana BCAT3, BCAT4, ISS1]; histidinol-phosphate transaminase (EC 2.6.1.9) [Saccharomyces cerevisiae S288C HIS5; Escherichia coli K-12 hisC; Arabidopsis thaliana HISN6A, HISN6B; Bacillus subtilis subsp. subtilis str. 168 hisC]: L-leucine + 2-oxoglutarate = 4-methyl-2-oxopentanoate + L-glutamate
   note: natural substrates
   ids: KEGG R01090; MetaCyc BRANCHED-CHAINAMINOTRANSFERLEU-RXN; SABIO-RK 1352; BRENDA BR47691
- 3-methyl-2-oxobutanoate dehydrogenase (ferredoxin) (EC 1.2.7.7); indolepyruvate ferredoxin oxidoreductase (EC 1.2.7.8): 2-ketoisocaproate + CoA + oxidized ferredoxin = S-(3-methylbutanoyl)-CoA + CO2 + reduced ferredoxin
   note: natural substrates, generic, protein
   ids: KEGG R08566; MetaCyc RXN-19534; BRENDA BS359415
- no enzyme assigned; acyl-CoA hydrolase (EC 3.1.2.20) [Saccharomyces cerevisiae S288C ATF1; Escherichia coli K-12 tesB, yigI; Arabidopsis thaliana CNTE1, ACH2]: isovaleryl-CoA + H2O = CoA + isovalerate
   note: natural substrates
   ids: MetaCyc RXN-21794; BRENDA BS401203
Gene names in square brackets are Swiss-Prot proteins with that EC number.